EC 2.7.11.21: polo kinase (BRENDA) (part 9 of 15)

Function (continued):
- physiological function (Plk1 is a key regulator of mitosis); Homo sapiens [Chun 2010, Keppner 2010]
- physiological function (Plk1 is a protein kinase that localizes to subcellular structures called kinetochores to promote mitotic progression. Plk1 interacts with and regulates a kinetochore-associated PBIP1-CENP-Q complex. This is a tightly regulated, cell cycle-dependent process, the deregulation of which leads to improper chromosome segregation and mitotic progression. The event is likely critical for maintaining genomic integrity and preventing aneuploidy. PBIP1 and CENP-Q are ubiquitinated in a manner that does not require Plk1. Plk1 dissociates CENP-Q from chromatin without disrupting the PBIP1-CENP-Q complex. Plk1-dependent CENP-Q phosphorylation negatively regulates the ability of the PBIP1-CENP-Q complex to associate with chromatin. Plk1 regulates the timing of CENP-Q dissociation from kinetochores. Plk1 efficiently phosphorylates and binds to the Thr78 motif of PBIP1 through a self-priming and binding mechanism and then phosphorylates the CENP-Q subunit of the PBIP1-CENP-Q complex); Homo sapiens [Park 2015]
- physiological function (Plk1 is a regulator of interferon induction); Homo sapiens [Vitour 2009]
- physiological function (Plk1 is involved in the activation of Cdc2, chromosome segregation, centrosome maturation, bipolar spindle formation and execution of cytokinesis); Homo sapiens [Chopra 2010]
- physiological function (Plk1 plays an essential role in regulating the many processes involved in mitotic entry and progression); Homo sapiens [Gilmartin 2009]
- physiological function (Plk1 plays several crucial roles in cell cycle progression and cell division); Mammalia [Schmit 2010]
- physiological function (Plks are potent regulators of M phase, their roles in mitotic entry, spindle pole functions and cytokinesis are broadly conserved); Drosophila melanogaster, Homo sapiens, Saccharomyces cerevisiae, Xenopus laevis, Saccharomyces pombe [Archambault 2009]
- physiological function (Polo-like kinase 1 (PLK1) plays many roles leading to cell division including promoting entry into, progression through and exit from mitosis. It regulates bipolar spindle formation, centrosome function and k-MT attachment in human cells. PLK1 kinase activity is required in the maintenance of a robust spindle assembly checkpoint. PLK1 kinase plays a major role in mitosis. In nocodazole-arrested U2OS cells, PLK1 activity is continuously required for maintaining Aurora B protein localisation and activity at kinetochores (Aurora B is required for the recruitment of outer kinetochore proteins). Aurora B inhibition causes PLK1 to relocalise from kinetochores into fewer and much larger foci, possibly due to incomplete recruitment of outer kinetochore proteins. PLK1 is directly involved in maintaining efficient spindle assembly checkpoint signalling, possibly by cooperating in a positive feedback loop with Aurora B, and that partially redundant mechanisms exist which reinforce the spindle assembly checkpoint. PLK1 activity appears to be required for continuous maintenance of levels of histone H3 phosphorylated at Thr3 and its accumulation at kinetochores. Upon disruption of microtubules in U2-OS cells PLK1 functions to cooperate with Aurora B to maintain a mitotic cell cycle arrest); Homo sapiens [O'Connor 2015]
- physiological function (TbPLK regulates cytokinetic initiation); Trypanosoma brucei [Li 2010]
- physiological function (conserved function in mitotic processes); Schistosoma mansoni [Long 2010]
- physiological function (conserved function in mitotic processes and cytokinesis); Homo sapiens [Wang 2009]
- physiological function (during meiosis the polo kinases PLK-1 is targeted to the pairing center by ZIM/HIM-8-pairing proteins); Caenorhabditis elegans [Labella 2011]
- physiological function (during meiosis the polo kinases PLK-2 is targeted to the pairing center by ZIM/HIM-8-pairing proteins. PLK-2 enzyme is required for pairing center-mediated interhomolog interactions and for meiosis-specific phosphorylation of SUN-1 and establishment of dynamic SUN/KASH (SUN-1/ZYG-12) modules that promote homolog pairing); Caenorhabditis elegans [Labella 2011]
- physiological function (enzyme Cdc5 is required for spindle integrity during checkpoint bypass, it is not required for meiosis checkpoint activation); Saccharomyces cerevisiae [Iacovella 2010]
- physiological function (enzyme Plk1 acts as a regulator in multiple stages of mitotic progression); Homo sapiens [Chen 2015]
- physiological function (hTERT plays a central role for telomerase activity and telomeric chromatin maintenance. Plk1 interacts with hTERT and regulates its stability. Overexpression of Plk1 up regulates the activity of telomerase. Plk1 enhances the chromatin loading of hTERT and inhibits its ubiquitination. Plk1 is a positive regulator of telomerase by enhancing the stability of hTERT, mechanism, overview. Plk1 can interact with hTERT and increase telomerase activity independently of its kinase activity); Homo sapiens [Huang 2015]
- physiological function (polo kinase 1 is essential for mitotic entry in human cells); Homo sapiens [Pintard 2018]
- physiological function (polo kinase regulates the localization and activity of the chromosomal passenger complex in meiosis and mitosis, e.g. in larval neuroblast mitoses, significant differences in the localization and activity of the chromosomal passenger complex in diploid tissues. Polo kinase is required for the correct localization and activity of the CPC at all stages of male meiosis as well as in larval neuroblast mitoses); Drosophila melanogaster [Carmena 2014]
- physiological function (polo-like kinase 1 (Plk1) is a core regulator of mitosis required for centrosome maturation, bipolar spindle formation, chromosome arm resolution, chromosome alignment and segregation, and cytokinesis. Protein kinase signaling along the kinetochore-centromere axis is crucial to assure mitotic fidelity. Deep within the centromere, Plk1 operates to assure proper chromosome alignment and segregation. Plk1 is recruited to the outer kinetochore by Bub1, NudC, and BubR1, where it phosphorylates BubR1 and CLASP to stabilize kinetochore-microtubule attachments, promoting chromosome alignment, and Kif2b to correct microtubule attachment errors, facilitating accurate chromosome segregation. At the inner kinetochore, Plk1's role in chromosome alignment and segregation also requires recruitment by and phosphorylation of CENP-U/50 (also called PBIP) and CENP-Q. Plk1 operates in pools within the kinetochore and the bulk pool is at the inner kinetochore/centromere, and it operates at chromatin and in the inner centromere in a manner that is distinct and separable from Plk1s role in stabilizing microtubule attachments at the outer kinetochore); Homo sapiens [Lera 2016]
- physiological function (polo-like kinase 1 inhibits DNA damage response during mitosis, and Plk1 activity supresses DNA repair in mitotic cells. 53BP1 facilitates repair of DNA lesions through NHEJ especially when localized in the heterochromatin or at telomeres and is phosphorylated by Plk1 in mitosis, Upon phosphorylation of the N-terminal domain by ATM, 53BP1 recruits RIF1 and PTIP that block resection of DNA ends and promote repair through NHEJ. 53BP1 is recruited to the DNA damage foci through binding of its Tudor domain to the dimethylated histone H4K20-me2 and therefore 53BP1 is then recognized as a bivalent reader of posttranslationally modified mononucleosomes. Distinct behavior of 53BP1 in interphase and mitotic cells due to its phosphorylation. 53BP1 phosphorylation by Plk1 impairs its binding to ubiquitinated histones and localization to foci); Homo sapiens [Benada 2015]
- physiological function (polo-like kinase 2 (PLK2) is a crucial regulator in cell cycle progression, DNA damage response, and neuronal activity); Homo sapiens [Shan 2015]
- physiological function (polo-like kinase 4 controls centriole duplication but does not directly regulate cytokinesis); Mus musculus, Homo sapiens [Holland 2012]
- physiological function (polo-like kinase 4 is a master regulator of centriole duplication, and its hyperactivity induces centriole amplification. Homodimeric Plk4 is ubiquitinated as a result of autophosphorylation, promoting its own degradation and preventing centriole amplification. Speculative multistep model for Plk4 activation and regulation, overview); Drosophila melanogaster [Klebba 2015]
- physiological function (polo-like kinase 4 plays a key role in initiating centriole duplication. Kinase-mediated, autoregulated instability of Plk4 self-limits Plk4 activity so as to prevent centrosome amplification); Mus musculus [Holland 2010]
- physiological function (polo-like kinases control several aspects of eukaryotic cell division and DNA damage response. Cdc5 is the only PLK in Saccharomyces cerevisiae, it has minor effect on cell growth in unperturbed conditions. It is important of regulate Cdc5 activity through T-loop phosphorylation to preserve genome integrity and respond to DNA damage. Cdc5 may phosphorylate and regulate several factors that can suppress gross chromosomal rearrangements); Saccharomyces cerevisiae [Rawal 2016]
- physiological function (promotes adaptation to the DNA damage checkpoint, in addition to its numerous roles in mitotic progression); Saccharomyces cerevisiae [Vidanes 2010]
- physiological function (responsible for cell cycle progression); Homo sapiens [Benoit 2010]
- physiological function (the Plk1 polo-box domain is involved in substrate binding and in determining the correct subcellular localization of Plk1, with phospho-dependent substrate recognition by the PBD being necessary for proper mitotic progression. Binding of Plk1 to PBIP1 mediates centromeric localization of Plk1 and is important for chromosome segregation); Homo sapiens [Berg 2016]
- physiological function (the dynamics of the enzyme at kinetochores control two critical mitotic processes: initially establishing correct kinetochore-microtubule attachments and subsequently silencing the spindle checkpoint); Homo sapiens [Liu 2012]
- physiological function (the enzyme has multiple functions and substrates in mitosis); Homo sapiens [Lera 2012]
- physiological function (the enzyme is a key regulator of epithelial-to-mesenchymal transition and cell motility in normal prostate epithelium and prostate cancer. The enzyme is a potent activator of MAPK signaling); Homo sapiens [Wu 2016]
- physiological function (the enzyme plays a pivotal role in the regulation of cell cycle progression and the orchestration of cell division); Homo sapiens [Vazquez-Martin 2011]
- physiological function (the mitotic centromere-associated kinesin (MCAK), a potent microtubule depolymerase, is involved in regulating microtubule dynamics. The activity and subcellular localization of MCAK are tightly regulated by key mitotic kinases, such as Polo-like kinase 1 (Plk1) by phosphorylating multiple residues in MCAK. Plk1 phosphorylates very often different residues of substrates at different stages. Residue S621 in MCAK is the major phosphorylation site of Plk1, which is responsible for regulating MCAK's degradation by promoting the association of MCAK with APC/C_Cdc20. Plk1 also phosphorylates S632/S633 and regulates its catalytic activity in mitosis, this phosphorylation is required for proper spindle assembly during early phases of mitosis); Homo sapiens [Ritter 2016]
- physiological function (via the formation of the Nedd1-Plk1 complex and subsequent Augmin phosphorylation, Plk1 regulates spindle microtubule-based microtubule nucleation to accomplish normal bipolar spindle formation and mitotic progression); Homo sapiens [Johmura 2011]
- physiological function the enzyme plays a critical role in cell division; Homo sapiens [Mita 2013]

Expression:
- down-regulated (Plk expression is regulated by the microRNAs miR-100 and miR-142-5p); Homo sapiens [Shi 2010]
- down-regulated (decline upon mitotic exit into G1); Mammalia [Schmit 2010]
- down-regulated (inhibition of BCR/ABL by imatinib or nilotinib leads to decreased expression of PLK1 protein in CML cells); Homo sapiens [Gleixner 2010]
- down-regulated (the enzyme is downregulated in metastatic prostate cancer cells); Homo sapiens [Wu 2016]
- up-regulated (N-Myc directly activates PLK1 transcription); Homo sapiens [Xiao 2016]
- up-regulated (PLK1 is highly expressed in anaplastic thyroid carcinoma, ATC); Homo sapiens [Nappi 2009]
- up-regulated (PLK1 is highly expressed in sarcoma cell lines and in osteosarcoma tissues); Homo sapiens [Duan 2010]
- up-regulated (PLK1 is overexpressed in many clinical cancer samples); Mammalia [Sato 2009]
- up-regulated (Plk is over-expressed in approximately 80% of human tumors of diverse origins); Homo sapiens [Park 2009]
- up-regulated (Plk is over-expressed in tumors of diverse origins); Mus musculus [Park 2009]
- up-regulated (Plk1 is overexpressed in tumors); Homo sapiens [Chopra 2010]
- up-regulated (Plk1 mRNA, protein and activity levels begin to rise in S-phase, peaking at the G2/M transition, over-expressed in a variety of cancers); Mammalia [Schmit 2010]
- up-regulated (Plk1 overexpression is strongly associated with cancer); Homo sapiens [Gilmartin 2009]
- up-regulated (overexpressed in many tumor types); Homo sapiens [Degenhardt 2010]
- up-regulated (overexpressed in various tumors); Homo sapiens [Keppner 2010]
- up-regulated (overexpression is often associated with oncogenesis); Homo sapiens [Beria 2010]
- up-regulated (overexpression of Plk1 is commonly observed in many human malignancies, Plk expression is regulated by the microRNAs miR-100 and miR-142-5p); Homo sapiens [Shi 2010]
- up-regulated (picrotoxin strongly induces endogenous isoform Plk2 expression); Homo sapiens [Lee 2017]
- up-regulated (significantly over-expressed in basal cell carcinoma and squamous cell carcinoma); Homo sapiens [Schmit 2009]
- up-regulated (up-regulated in many cancers); Homo sapiens [Benoit 2010]
- up-regulated (up-regulated in many tumors); Homo sapiens [Archambault 2009]

Localisation:
- Plk1 is expressed during G2 and mitosis at the midbody; Homo sapiens [Zimmerman 2007]
- at telophase, PLK1 localization is only at the mid-body where HsCdc14A is also apparent; Homo sapiens [Yuan 2007]
- intracellular localization of wild-type and mutant enzymes, overview; Schizosaccharomyces pombe [Reynolds 2003]
- localization changes with embryonal development, colchicine inhibits spindle pole localization of the enzyme, taxol treatment leads to localization in the cytoplasm; Sus scrofa [Yao 2003]
- localization changes with embryonal development, e.g. throughout the division plane during cytokinesis, subcellular localization analysis, overview, colchicine inhibits spindle pole localization of the enzyme, taxol treatment leads to localization in the cytoplasm; Rattus norvegicus [Fan 2003]
- localization of the enzyme is dependent on cell cycle stage; Homo sapiens, Xenopus laevis [Ahonen 2005]
- no localization to the nucleus, kinetoplast, basal bodies or to the flagellum; Trypanosoma brucei [Hammarton 2007]
- the enzyme co-localizes with the protein kinase Chk2; Homo sapiens [Tsvetkov 2003]
- the kinase activity is regulated by the conserved C-terminal polo box domain which acts as both an autoinhibitory domain and a subcellular localization domain; Homo sapiens [Cheng 2003]
- translocates to the midbody during telophase, RhoA is also enriched at the midbody region during telophase and colocalizes with Plk1; Homo sapiens [Dai 2007]
- centriole; Homo sapiens [Sillibourne 2010]
- centromere; Drosophila melanogaster, Homo sapiens, Saccharomyces cerevisiae [Archambault 2008, Xiang 2007, Lera 2016, Olafsson 2020]
- centrosome; Homo sapiens, Saccharomyces cerevisiae, Caenorhabditis elegans, Drosophila melanogaster, Mus musculus [Sumara 2004, Cheng 2003, Tsvetkov 2003, Xie 2005, Lenart 2007, Yuan 2007, Garcia-Alvarez 2007, Burkard 2007, Nishi 2008, Archambault 2008, Lu 2008, Crasta 2008, Tamura 2009, Chopra 2010, Kishi 2009]
- centrosome (Plk1 expressed during G2 and mitosis); Homo sapiens [Zimmerman 2007]
- centrosome (Plk1s accumulation depends on its own activity, activity is required for maintaining centrosome function); Homo sapiens [Lenart 2007]
- centrosome (Plk2 interaction with the centrosome is independent on enzyme kinase activity); Homo sapiens [Warnke 2004]
- centrosome (Plk4 enzyme is localized exclusively to the centrosome, with none accumulated in the spindle midbody); Mus musculus, Homo sapiens [Holland 2012]
- centrosome (after transfection into PC3 cells, HeLa cells and NIH 3T3 cells, Plk1 localization is controlled not only by the polo box domain, the kinase domain is also involved in Plk1 targeting mechanism to the centrosome); Homo sapiens [Garcia-Alvarez 2007]
- centrosome (associated with Hsp90); Drosophila melanogaster [Glover 2005]
- centrosome (co-distributes with HsCdc14A to the centrosomes from prophase to metaphase); Homo sapiens [Yuan 2007]
- centrosome (primarily, during interphase); Homo sapiens [Xie 2005]
- chromatin; Homo sapiens [Huang 2015]
- chromatin (unseparated); Candida albicans [Bachewich 2003]
- chromosome; Homo sapiens, Caenorhabditis elegans, Drosophila melanogaster [Yuan 2007, Brennan 2007, Nishi 2008, Archambault 2008, Tamura 2009, Xiang 2007]
- chromosome (polo kinase undergoes cell cycle-dependent changes in its distribution. It is predominantly cytoplasmic during interphase, it becomes associated with condensed chromosomes toward the end of prophase, and it remains associated with chromosomes until telophase, whereupon it becomes cytoplasmic); Drosophila melanogaster [Llamazares 1991]
- cytoplasm; Drosophila melanogaster, Homo sapiens, Trypanosoma brucei, Caenorhabditis elegans [Glover 2005, Xie 2005, Hammarton 2007, Nishi 2008, Wang 2009, Rodriguez-Nogales 2016]
- cytoplasm (TbPLK trans-localizes from the flagellum attachment zone to the cytoplasm during anaphase); Trypanosoma brucei [Li 2010]
- cytoplasm (in fertilized eggs between female and male pronuclei at microtubules); Rattus norvegicus [Fan 2003]
- cytoplasm (polo kinase undergoes cell cycle-dependent changes in its distribution. It is predominantly cytoplasmic during interphase, it becomes associated with condensed chromosomes toward the end of prophase, and it remains associated with chromosomes until telophase, whereupon it becomes cytoplasmic); Drosophila melanogaster [Llamazares 1991]
- cytosol; Saccharomyces cerevisiae [Nakashima 2008]
- flagellum (TbPLK trans-localizes from the flagellum attachment zone to the cytoplasm during anaphase); Trypanosoma brucei [Li 2010]
- flagellum (the enzyme is enriched at the anterior tip of the flagellum attachment zone); Trypanosoma brucei [Yu 2012]
- germinal vesicle (accumulation of Plk1 in germinal vesicle stage oocytes); Sus scrofa, Rattus norvegicus [Yao 2003, Fan 2003]
- Golgi apparatus (Plk1, Plk3 during interphase, binding via phosphorylated Nir2); Homo sapiens [Xie 2005]
- Golgi apparatus (localization of Plk3 with Golgi fragments during mitosis, overview); Homo sapiens [Ruan 2004]

References:
[Llamazares 1991] Llamazares, S.; Moreira, A.; Tavares, A.; et al. Polo encodes a protein kinase homolog required for mitosis in Drosophila (1991), Genes Dev., 5, 2153-2165.
[Yao 2003] Yao, L.J.; Fan, H.Y.; Tong, C.; Chen, D.Y.; Schatten, H.; Sun, Q.Y. Polo-like kinase-1 in porcine oocyte meiotic maturation, fertilization and early embryonic mitosis (2003), Cell. Mol. Biol., 49, 399-405.
[Warnke 2004] Warnke, S.; Kemmler, S.; Hames, R.S.; Tsai, H.L.; Hoffmann-Rohrer, U.; Fry, A.M.; Hoffmann, I. Polo-like kinase-2 is required for centriole duplication in mammalian cells (2004), Curr. Biol., 14, 1200-1207.
[Sumara 2004] Sumara, I.; Gimenez-Abian, J.F.; Gerlich, D.; Hirota, T.; Kraft, C.; de la Torre, C.; Ellenberg, J.; Peters, J.M. Roles of polo-like kinase 1 in the assembly of functional mitotic spindles (2004), Curr. Biol., 14, 1712-1722.
[Ahonen 2005] Ahonen, L.J.; Kallio, M.J.; Daum, J.R.; Bolton, M.; Manke, I.A.; Yaffe, M.B.; Stukenberg, P.T.; Gorbsky, G.J. Polo-like kinase 1 creates the tension-sensing 3F3/2 phosphoepitope and modulates the association of spindle-checkpoint proteins at kinetochores (2005), Curr. Biol., 15, 1078-1089.
[Cheng 2003] Cheng, K.Y.; Lowe, E.D.; Sinclair, J.; Nigg, E.A.; Johnson, L.N. The crystal structure of the human polo-like kinase-1 polo box domain and its phospho-peptide complex (2003), EMBO J., 22, 5757-5768.
[Ruan 2004] Ruan, Q.; Wang, Q.; Xie, S.; Fang, Y.; Darzynkiewicz, Z.; Guan, K.; Jhanwar-Uniyal, M.; Dai, W. Polo-like kinase 3 is Golgi localized and involved in regulating Golgi fragmentation during the cell cycle (2004), Exp. Cell Res., 294, 51-59.
[Tsvetkov 2003] Tsvetkov, L.; Xu, X.; Li, J.; Stern, D.F. Polo-like kinase 1 and Chk2 interact and co-localize to centrosomes and the midbody (2003), J. Biol. Chem., 278, 8468-8475.
[Reynolds 2003] Reynolds, N.; Ohkura, H. Polo boxes form a single functional domain that mediates interactions with multiple proteins in fission yeast polo kinase (2003), J. Cell Sci., 116, 1377-1387.
[Bachewich 2003] Bachewich, C.; Thomas, D.Y.; Whiteway, M. Depletion of a polo-like kinase in Candida albicans activates cyclase-dependent hyphal-like growth (2003), Mol. Biol. Cell, 14, 2163-2180.
[Fan 2003] Fan, H.Y.; Tong, C.; Teng, C.B.; Lian, L.; Li, S.W.; Yang, Z.M.; Chen, D.Y.; Schatten, H.; Sun, Q.Y. Characterization of polo-like kinase-1 in rat oocytes and early embryos implies its functional roles in the regulation of meiotic maturation, fertilization, and cleavage (2003), Mol. Reprod. Dev., 65, 318-329.
[Glover 2005] Glover, D.M. Polo kinase and progression through M phase in Drosophila: a perspective from the spindle poles (2005), Oncogene, 24, 230-237.
[Xie 2005] Xie, S.; Xie, B.; Lee, M.Y.; Dai, W. Regulation of cell cycle checkpoints by polo-like kinases (2005), Oncogene, 24, 277-286.
[Zimmerman 2007] Zimmerman, W.C.; Erikson, R.L. Finding Plk3 (2007), Cell Cycle, 6, 1314-1318.
[Dai 2007] Dai, B.N.; Yang, Y.; Chau, Z.; Jhanwar-Uniyal, M. Polo-like kinase 1 regulates RhoA during cytokinesis exit in human cells (2007), Cell Prolif., 40, 550-557.
[Lenart 2007] Lenart, P.; Petronczki, M.; Steegmaier, M.; Di Fiore, B.; Lipp, J.J.; Hoffmann, M.; Rettig, W.J.; Kraut, N.; Peters, J.M. The small-molecule inhibitor BI 2536 reveals novel insights into mitotic roles of polo-like kinase 1 (2007), Curr. Biol., 17, 304-315.
[Yuan 2007] Yuan, K.; Hu, H.; Guo, Z.; Fu, G.; Shaw, A.P.; Hu, R.; Yao, X. Phospho-regulation of HsCdc14A By Polo-like kinase 1 is essential for mitotic progression (2007), J. Biol. Chem., 282, 27414-27423.
[Hammarton 2007] Hammarton, T.C.; Kramer, S.; Tetley, L.; Boshart, M.; Mottram, J.C. Trypanosoma brucei Polo-like kinase is essential for basal body duplication, kDNA segregation and cytokinesis (2007), Mol. Microbiol., 65, 1229-1248.
[Brennan 2007] Brennan, I.M.; Peters, U.; Kapoor, T.M.; Straight, A.F. Polo-like kinase controls vertebrate spindle elongation and cytokinesis (2007), PLoS ONE, 2, e409.
[Garcia-Alvarez 2007] Garcia-Alvarez, B.; de Carcer, G.; Ibanez, S.; Bragado-Nilsson, E.; Montoya, G. Molecular and structural basis of polo-like kinase 1 substrate recognition: Implications in centrosomal localization (2007), Proc. Natl. Acad. Sci. USA, 104, 3107-3112.
[Burkard 2007] Burkard, M.E.; Randall, C.L.; Larochelle, S.; Zhang, C.; Shokat, K.M.; Fisher, R.P.; Jallepalli, P.V. Chemical genetics reveals the requirement for Polo-like kinase 1 activity in positioning RhoA and triggering cytokinesis in human cells (2007), Proc. Natl. Acad. Sci. USA, 104, 4383-4388.
[Nishi 2008] Nishi, Y.; Rogers, E.; Robertson, S.M.; Lin, R. Polo kinases regulate C. elegans embryonic polarity via binding to DYRK2-primed MEX-5 and MEX-6 (2008), Development, 135, 687-697.
[Archambault 2008] Archambault, V.; Davino, P.P.; Deery, M.J.; Lilley, K.S.; Glover, D.M. Sequestration of Polo kinase to microtubules by phosphopriming-independent binding to Map205 is relieved by phosphorylation at a CDK site in mitosis (2008), Genes Dev., 22, 2707-2720.
[Lu 2008] Lu, L.Y.; Wood, J.L.; Minter-Dykhouse, K.; Ye, L.; Saunders, T.L.; Yu, X.; Chen, J. Polo-like kinase 1 is essential for early embryonic development and tumor suppression (2008), Mol. Cell. Biol., 28, 6870-6876.
[Crasta 2008] Crasta, K.; Lim, H.H.; Giddings, T.H.; Winey, M.; Surana, U. Inactivation of Cdh1 by synergistic action of Cdk1 and polo kinase is necessary for proper assembly of the mitotic spindle (2008), Nat. Cell Biol., 10, 665-675.
[Tamura 2009] Tamura, Y.; Simizu, S.; Muroi, M.; Takagi, S.; Kawatani, M.; Watanabe, N.; Osada, H. Polo-like kinase 1 phosphorylates and regulates Bcl-x(L) during pironetin-induced apoptosis (2009), Oncogene, 28, 107-116.
[Xiang 2007] Xiang, Y.; Takeo, S.; Florens, L.; Hughes, S.E.; Huo, L.J.; Gilliland, W.D.; Swanson, S.K.; Teeter, K.; Schwartz, J.W.; Washburn, M.P.; Jaspersen, S.L.; Hawley, R.S. The inhibition of polo kinase by matrimony maintains G2 arrest in the meiotic cell cycle (2007), PLoS Biol., 5, e323.
[Nakashima 2008] Nakashima, A.; Maruki, Y.; Imamura, Y.; Kondo, C.; Kawamata, T.; Kawanishi, I.; Takata, H.; Matsuura, A.; Lee, K.S.; Kikkawa, U.; Ohsumi, Y.; Yonezawa, K.; Kamada, Y. The yeast Tor signaling pathway is involved in G2/M transition via polo-kinase (2008), PLoS ONE, 3, e2223.
[Sato 2009] Sato, Y.; Onozaki, Y.; Sugimoto, T.; Kurihara, H.; Kamijo, K.; Kadowaki, C.; Tsujino, T.; Watanabe, A.; Otsuki, S.; Mitsuya, M.; Iida, M.; Haze, K.; Machida, T.; Nakatsuru, Y.; Komatani, H.; Kotani, H.; Iwasawa, Y. Imidazopyridine derivatives as potent and selective polo-like kinase (PLK) inhibitors (2009), Bioorg. Med. Chem. Lett., 19, 4673-4678.
[Duan 2010] Duan, Z.; Ji, D.; Weinstein, E.J.; Liu, X.; Susa, M.; Choy, E.; Yang, C.; Mankin, H.; Hornicek, F.J. Lentiviral shRNA screen of human kinases identifies PLK1 as a potential therapeutic target for osteosarcoma (2010), Cancer Lett., 293, 220-229.
[Nappi 2009] Nappi, T.C.; Salerno, P.; Zitzelsberger, H.; Carlomagno, F.; Salvatore, G.; Santoro, M. Identification of Polo-like kinase 1 as a potential therapeutic target in anaplastic thyroid carcinoma (2009), Cancer Res., 69, 1916-1923.
[Gilmartin 2009] Gilmartin, A.G.; Bleam, M.R.; Richter, M.C.; Erskine, S.G.; Kruger, R.G.; Madden, L.; Hassler, D.F.; Smith, G.K.; Gontarek, R.R.; Courtney, M.P.; Sutton, D.; Diamond, M.A.; Jackson, J.R.; Laquerre, S.G. Distinct concentration-dependent effects of the polo-like kinase 1-specific inhibitor GSK461364A, including differential effect on apoptosis (2009), Cancer Res., 69, 6969-6977.
[Gleixner 2010] Gleixner, K.V.; Ferenc, V.; Peter, B.; Gruze, A.; Meyer, R.A.; Hadzijusufovic, E.; Cerny-Reiterer, S.; Mayerhofer, M.; Pickl, W.F.; Sillaber, C.; Valent, P. Polo-like kinase 1 (Plk1) as a novel drug target in chronic myeloid leukemia: overriding imatinib resistance with the Plk1 inhibitor BI 2536 (2010), Cancer Res., 70, 1513-1523.
[Chun 2010] Chun, G.; Bae, D.; Nickens, K.; OBrien, T.J.; Patierno, S.R.; Ceryak, S. Polo-like kinase 1 enhances survival and mutagenesis after genotoxic stress in normal cells through cell cycle checkpoint bypass (2010), Carcinogenesis, 31, 785-793.
[Schmit 2009] Schmit, T.L.; Zhong, W.; Nihal, M.; Ahmad, N. Polo-like kinase 1 (Plk1) in non-melanoma skin cancers (2009), Cell Cycle, 8, 2697-2702.
[Keppner 2010] Keppner, S.; Proschak, E.; Kaufmann, M.; Strebhardt, K.; Schneider, G.; Spaenkuch, B. Biological impact of freezing Plk1 in its inactive conformation in cancer cells (2010), Cell Cycle, 9, 761-773.
[Degenhardt 2010] Degenhardt, Y.; Lampkin, T. Targeting Polo-like kinase in cancer therapy (2010), Clin. Cancer Res., 16, 384-389.
[Li 2010] Li, Z.; Umeyama, T.; Li, Z.; Wang, C.C. Polo-like kinase guides cytokinesis in Trypanosoma brucei through an indirect means (2010), Eukaryot. Cell, 9, 705-716.
[Chopra 2010] Chopra, P.; Sethi, G.; Dastidar, S.G.; Ray, A. Polo-like kinase inhibitors: an emerging opportunity for cancer therapeutics (2010), Expert Opin. Investig. Drugs, 19, 27-43.
[Shi 2010] Shi, W.; Alajez, N.M.; Bastianutto, C.; Hui, A.B.; Mocanu, J.D.; Ito, E.; Busson, P.; Lo, K.W.; Ng, R.; Waldron, J.; OSullivan, B.; Liu, F.F. Significance of Plk1 regulation by miR-100 in human nasopharyngeal cancer (2010), Int. J. Cancer, 126, 2036-2048.
[Long 2010] Long, T.; Cailliau, K.; Beckmann, S.; Browaeys, E.; Trolet, J.; Grevelding, C.G.; Dissous, C. Schistosoma mansoni Polo-like kinase 1: A mitotic kinase with key functions in parasite reproduction (2010), Int. J. Parasitol., 40, 1075-1086.
[Vitour 2009] Vitour, D.; Dabo, S.; Ahmadi Pour, M.; Vilasco, M.; Vidalain, P.O.; Jacob, Y.; Mezel-Lemoine, M.; Paz, S.; Arguello, M.; Lin, R.; Tangy, F.; Hiscott, J.; Meurs, E.F. Polo-like kinase 1 (PLK1) regulates interferon (IFN) induction by MAVS (2009), J. Biol. Chem., 284, 21797-21809.
[Beria 2010] Beria, I.; Ballinari, D.; Bertrand, J.A.; Borghi, D.; Bossi, R.T.; Brasca, M.G.; Cappella, P.; Caruso, M.; Ceccarelli, W.; Ciavolella, A.; Cristiani, C.; Croci, V.; De Ponti, A.; Fachin, G.; Ferguson, R.D.; Lansen, J.; Moll, J.K.; Pesenti, E.; Posteri, H.; Perego, R.; Rocchetti, M.; Storici, P.; Volpi, D. Identification of 4,5-dihydro-1H-pyrazolo[4,3-h]quinazoline derivatives as a new class of orally and selective Polo-like kinase 1 inhibitors (2010), J. Med. Chem., 53, 3532-3551.
[Wang 2009] Wang, W.S.; Lee, M.S.; Tseng, C.E.; Liao, I.H.; Huang, S.P.; Lin, R.I.; Li, C. Interaction between human papillomavirus type 5 E2 and polo-like kinase 1 (2009), J. Med. Virol., 81, 536-544.
[Sillibourne 2010] Sillibourne, J.E.; Tack, F.; Vloemans, N.; Boeckx, A.; Thambirajah, S.; Bonnet, P.; Ramaekers, F.C.; Bornens, M.; Grand-Perret, T. Autophosphorylation of polo-like kinase 4 and its role in centriole duplication (2010), Mol. Biol. Cell, 21, 547-561.
[Kishi 2009] Kishi, K.; van Vugt, M.A.; Okamoto, K.; Hayashi, Y.; Yaffe, M.B. Functional dynamics of Polo-like kinase 1 at the centrosome (2009), Mol. Cell. Biol., 29, 3134-3150.
[Benoit 2010] Benoit, D.S.; Henry, S.M.; Shubin, A.D.; Hoffman, A.S.; Stayton, P.S. pH-responsive polymeric sirna carriers sensitize multidrug resistant ovarian cancer cells to doxorubicin via knockdown of polo-like kinase 1 (2010), Mol. Pharm., 7, 442-455.
[Archambault 2009] Archambault, V.; Glover, D. Polo-like kinases: Conservation and divergence in their functions and regulation (2009), Nat. Rev. Mol. Cell Biol., 10, 265-275.
[Schmit 2010] Schmit, T.L.; Ledesma, M.C.; Ahmad, N. Modulating polo-like kinase 1 as a means for cancer chemoprevention (2010), Pharm. Res., 27, 989-998.
[Vidanes 2010] Vidanes, G.M.; Sweeney, F.D.; Galicia, S.; Cheung, S.; Doyle, J.P.; Durocher, D.; Toczyski, D.P. CDC5 inhibits the hyperphosphorylation of the checkpoint kinase Rad53, leading to checkpoint adaptation (2010), PLoS Biol., 8, e1000286.
[Park 2009] Park, J.E.; Li, L.; Park, J.; Knecht, R.; Strebhardt, K.; Yuspa, S.H.; Lee, K.S. Direct quantification of polo-like kinase 1 activity in cells and tissues using a highly sensitive and specific ELISA assay (2009), Proc. Natl. Acad. Sci. USA, 106, 1725-1730.
[Mita 2013] Mita, Y.; Noguchi-Yachide, T.; Ishikawa, M.; Hashimoto, Y. Small-molecular, non-peptide, non-ATP-competitive polo-like kinase 1 (Plk1) inhibitors with a terphenyl skeleton (2013), Bioorg. Med. Chem., 21, 608-617.
[Vazquez-Martin 2011] Vazquez-Martin, A.; Oliveras-Ferraros, C.; Cufi, S.; Menendez, J.A. Polo-like kinase 1 regulates activation of AMP-activated protein kinase (AMPK) at the mitotic apparatus (2011), Cell Cycle, 10, 1295-1302.
[Iacovella 2010] Iacovella, M.G.; Daly, C.N.; Kelly, J.S.; Michielsen, A.J.; Clyne, R.K. Analysis of Polo-like kinase Cdc5 in the meiosis recombination checkpoint (2010), Cell Cycle, 9, 1182-1193.
[Labella 2011] Labella, S.; Woglar, A.; Jantsch, V.; Zetka, M. Polo kinases establish links between meiotic chromosomes and cytoskeletal forces essential for homolog pairing (2011), Dev. Cell, 21, 948-958.
[Lera 2012] Lera, R.F.; Burkard, M.E. High mitotic activity of Polo-like kinase 1 is required for chromosome segregation and genomic integrity in human epithelial cells (2012), J. Biol. Chem., 287, 42812-42825.
[Holland 2010] Holland, A.J.; Lan, W.; Niessen, S.; Hoover, H.; Cleveland, D.W. Polo-like kinase 4 kinase activity limits centrosome overduplication by autoregulating its own stability (2010), J. Cell Biol., 188, 191-198.
[Liu 2012] Liu, D.; Davydenko, O.; Lampson, M.A. Polo-like kinase-1 regulates kinetochore-microtubule dynamics and spindle checkpoint silencing (2012), J. Cell Biol., 198, 491-499.
[Yu 2012] Yu, Z.; Liu, Y.; Li, Z. Structure-function relationship of the Polo-like kinase in Trypanosoma brucei (2012), J. Cell Sci., 125, 1519-1530.
[Holland 2012] Holland, A.J.; Fachinetti, D.; Da Cruz, S.; Zhu, Q.; Vitre, B.; Lince-Faria, M.; Chen, D.; Parish, N.; Verma, I.M.; Bettencourt-Dias, M.; Cleveland, D.W. Polo-like kinase 4 controls centriole duplication but does not directly regulate cytokinesis (2012), Mol. Biol. Cell, 23, 1838-1845.
[Johmura 2011] Johmura, Y.; Soung, N.K.; Park, J.E.; Yu, L.R.; Zhou, M.; Bang, J.K.; Kim, B.Y.; Veenstra, T.D.; Erikson, R.L.; Lee, K.S. Regulation of microtubule-based microtubule nucleation by mammalian polo-like kinase 1 (2011), Proc. Natl. Acad. Sci. USA, 108, 11446-11451.
[Chen 2015] Chen, D.X.; Huang, J.; Liu, M.; Xu, Y.G.; Jiang, C. Design, synthesis, and evaluation of non-ATP-competitive small-molecule polo-like kinase 1 (Plk1) inhibitors (2015), Arch. Pharm., 348, 2-9.
[Shan 2015] Shan, H.M.; Wang, T.; Quan, J.M. Crystal structure of the polo-box domain of polo-like kinase 2 (2015), Biochem. Biophys. Res. Commun., 456, 780-784.
[O'Connor 2015] O'Connor, A.; Maffini, S.; Rainey, M.D.; Kaczmarczyk, A.; Gaboriau, D.; Musacchio, A.; Santocanale, C. Requirement for PLK1 kinase activity in the maintenance of a robust spindle assembly checkpoint (2015), Biol. Open, 5, 11-19.
[Benada 2015] Benada, J.; Burdova, K.; Lidak, T.; von Morgen, P.; Macurek, L. Polo-like kinase 1 inhibits DNA damage response during mitosis (2015), Cell Cycle, 14, 219-231.
[Rawal 2016] Rawal, C.C.; Riccardo, S.; Pesenti, C.; Ferrari, M.; Marini, F.; Pellicioli, A. Reduced kinase activity of polo kinase Cdc5 affects chromosome stability and DNA damage response in S. cerevisiae (2016), Cell Cycle, 15, 2906-2919.
[Berg 2016] Berg, A.; Berg, T. Inhibitors of the polo-Box domain of polo-like kinase 1 (2016), ChemBioChem, 17, 650-656.
[Huang 2015] Huang, Y.; Sun, L.; Liu, N.; Wei, Q.; Jiang, L.; Tong, X.; Ye, X. Polo-like kinase 1 (Plk1) up-regulates telomerase activity by affecting human telomerase reverse transcriptase (hTERT) stability (2015), J. Biol. Chem., 290, 18865-18873.
[Park 2015] Park, C.H.; Park, J.E.; Kim, T.S.; Kang, Y.H.; Soung, N.K.; Zhou, M.; Kim, N.H.; Bang, J.K.; Lee, K.S. Mammalian polo-like kinase 1 (Plk1) promotes proper chromosome segregation by phosphorylating and delocalizing the PBIP1-CENP-Q complex from kinetochores (2015), J. Biol. Chem., 290, 8569-8581.
[Xiao 2016] Xiao, D.; Yue, M.; Su, H.; Ren, P.; Jiang, J.; Li, F.; Hu, Y.; Du, H.; Liu, H.; Qing, G. Polo-like kinase-1 regulates Myc stabilization and activates a feedforward circuit promoting tumor cell survival (2016), Mol. Cell, 64, 493-506.
[Lera 2016] Lera, R.F.; Potts, G.K.; Suzuki, A.; Johnson, J.M.; Salmon, E.D.; Coon, J.J.; Burkard, M.E. Decoding Polo-like kinase 1 signaling along the kinetochore-centromere axis (2016), Nat. Chem. Biol., 12, 411-418.
[Ritter 2016] Ritter, A.; Friemel, A.; Kreis, N.N.; Louwen, F.; Yuan, J. Impact of Polo-like kinase 1 inhibitors on human adipose tissue-derived mesenchymal stem cells (2016), Oncotarget, 6, 6641-6655.
[Carmena 2014] Carmena, M.; Lombardia, M.O.; Ogawa, H.; Earnshaw, W.C. Polo kinase regulates the localization and activity of the chromosomal passenger complex in meiosis and mitosis in Drosophila melanogaster (2014), Open Biology, 4, 140162.
[Klebba 2015] Klebba, J.E.; Buster, D.W.; McLamarrah, T.A.; Rusan, N.M.; Rogers, G.C. Autoinhibition and relief mechanism for polo-like kinase 4 (2015), Proc. Natl. Acad. Sci. USA, 112, E657-E666.
[Wu 2016] Wu, J.; Ivanov, A.I.; Fisher, P.B.; Fu, Z. Polo-like kinase 1 induces epithelial-to-mesenchymal transition and promotes epithelial cell motility by activating CRAF/ERK signaling (2016), eLife, 5, e10734 .
[Rodriguez-Nogales 2016] Rodriguez-Nogales, C.; Garbayo, E.; Martinez-Valbuena, I.; Sebastian, V.; Luquin, M.R.; Blanco-Prieto, M.J. Development and characterization of polo-like kinase 2 loaded nanoparticles - A novel strategy for (serine-129) phosphorylation of alpha-synuclein (2016), Int. J. Pharm., 514, 142-149 .
[Lee 2017] Lee, Y.; Lee, J.S.; Lee, K.J.; Turner, R.S.; Hoe, H.S.; Pak, D.T.S. Polo-like kinase 2 phosphorylation of amyloid precursor protein regulates activity-dependent amyloidogenic processing (2017), Neuropharmacology, 117, 387-400 .
[Pintard 2018] Pintard, L.; Archambault, V. A unified view of spatio-temporal control of mitotic entry Polo kinase as the key (2018), Open Biology, 8, 180114 .
[Olafsson 2020] Olafsson, G.; Thorpe, P.H. Polo kinase recruitment via the constitutive centromere-associated network at the kinetochore elevates centromeric RNA (2020), PLoS Genet., 16, e1008990 .